endopyrrole B, endopyrrole C, endopyrrole A biosynthetic gene cluster from Mycetohabitans rhizoxinica (MIBiG BGC0002326)

Organism: Mycetohabitans rhizoxinica (NCBI taxon 412963)
Biosynthetic class: NRPS, Type I
Locus: MN081797.1, positions 1-40068. Evidence linking the locus to the compound: Knock-out studies
Annotation: completeness unknown, quality questionable.

Compounds
endopyrrole B
endopyrrole C
endopyrrole A: SMILES O=C(N[C@H](C(N1CCC[C@H]1C(N[C@@H](C(C)C)C(N[C@@H](C(N[C@@H]([C@@H](C)OC([C@H](CC2=CC=C(O)C=C2)N3)=O)C(N[C@H](CO)C(N[C@@H](CC4=CC=C(O)C=C4)C3=O)=O)=O)=O)C(C)C)=O)=O)=O)C(C)C)C5=CC=CN5

Genes, in cluster order
RBRH_RS08130 (QIH29223.1; 380 aa, + strand): hypothetical protein
RBRH_RS08125 (QIH29224.1; 258 aa, + strand): putative metallo-hydrolase. EC 3.-.-.-
epyA (RBRH_RS08120, QIH29225.1; 381 aa, - strand): flavoprotein desaturase PigA. predicted role: biosynthetic, additional; domains Acyl-CoA_dh_N, Acyl-CoA_dh_M, Acyl-CoA_dh_1; EC 1.3.8.-
epyB (RBRH_RS08115, QIH29226.1; 534 aa, - strand): adenylation domain protein. predicted role: biosynthetic, additional; domain order AMP-binding; EC 6.2.1.-
RBRH_RS08110 (QIH29227.1; 118 aa, - strand): hypothetical protein. predicted role: biosynthetic, additional; domain order PP-binding
epyD (RBRH_RS08105, QIH29228.1; 5199 aa, + strand): endopyrrole NRPS A. predicted role: biosynthetic; domain order Condensation_Starter - AMP-binding - PCP - Condensation_LCL - AMP-binding - PCP - Condensation_LCL - AMP-binding - PCP - Condensation_LCL - AMP-binding - PCP - Condensation_Dual - AMP-binding
epyE (RBRH_RS16740, QIH29229.1; 3538 aa, + strand): endopyrrole NRPS B. predicted role: biosynthetic; domain order PCP - Condensation_LCL - AMP-binding - PCP - Condensation_Dual - AMP-binding - PCP - Condensation_LCL - AMP-binding - PCP - Thioesterase
RBRH_RS08095 (QIH29230.1; 78 aa, - strand): hypothetical protein
RBRH_RS17285 (QIH29231.1; 111 aa, - strand): hypothetical protein
RBRH_RS08080 (QIH29232.1; 150 aa, - strand): hypothetical protein
RBRH_RS17275 (QIH29233.1; 86 aa, - strand): hypothetical protein
RBRH_RS08065 (QIH29234.1; 420 aa, - strand): 50S ribosomal protein L16 3-hydroxylase. EC 1.14.11.47
RBRH_RS08060 (QIH29235.1; 187 aa, + strand): FKBP-type peptidyl-prolyl cis-trans isomerase. EC 5.2.1.8
RBRH_RS08055 (QIH29236.1; 488 aa, - strand): hypothetical protein

Assembly line
Modules named Unk have no recorded position, so they may be out of order or listed twice.
Module Unk01 on epyB (NRPS type1): adenylation selecting proline [Structure-based inference; Homology]
Module Unk02 on epyD (NRPS type1): adenylation selecting valine [Structure-based inference [PMID 31283172]]
Module Unk03 on epyD (NRPS type1): adenylation selecting proline [Structure-based inference [PMID 31283172]]
Module Unk04 on epyD (NRPS type1): adenylation selecting valine [Structure-based inference [PMID 31283172]]
Module Unk05 on epyD (NRPS type1): adenylation selecting valine [Structure-based inference [PMID 31283172]]
Module Unk06 on epyD (NRPS type1): adenylation selecting threonine [Structure-based inference [PMID 31283172]]
Module Unk07 on epyE (NRPS type1): adenylation selecting serine [Structure-based inference [PMID 31283172]]
Module Unk08 on epyE (NRPS type1): adenylation selecting tyrosine [Structure-based inference [PMID 31283172]]
Module Unk09 on epyE (NRPS type1): adenylation selecting tyrosine [Structure-based inference [PMID 31283172]]

References: PMID 31283172, doi:10.1021/acschembio.9b00406